Propylene degradation in Xanthobacter versatilis

Class: Alkene metabolism

Member: 2-hydroxypropyl-CoM lyase, gene xecA1 (Xaut_4865), UniProt Q56837, EC 4.4.1.23
  (R)-1,2-epoxypropane + coenzyme M => (R)-2-hydroxypropyl-coenzyme M [RHEA:19421] PMID:10411892, PMID:11939797
  (S)-1,2-epoxypropane + coenzyme M => (S)-2-hydroxypropyl-coenzyme M [RHEA:20904] PMID:10411892
  Cofactors: Zn(2+)
  Regulation: Inhibited by methylepoxypropane (PubMed:9405410). Inhibited by the zinc chelator 4-(2-pyridylazo)resorcinol (PAR), in the presence of p- (hydroxymercuri)benzenesulfonic acid (PMPS), and by EDTA (PubMed:11939797). Not inhibited by the coenzyme M analog 2-bromoethanesulfonate (BES) (PubMed:20551308).
  Function: Involved in aliphatic epoxide carboxylation (PubMed:10411892, PubMed:11939797, PubMed:9405410). Catalyzes the addition of coenzyme M (CoM) to either R- or S-epoxypropane to form the thioether conjugate 2-hydroxypropyl-CoM (PubMed:10411892, PubMed:11939797). Catalyzes the reaction of CoM with R-epoxypropane at a rate approximately twice of that with S-epoxypropane (PubMed:10411892). The CoM analogs 2-mercaptopropionate, 2-mercaptoethanol and cysteine substitute poorly for CoM as the thiol substrate (PubMed:11939797).
  Evidence for the pathway: experimental (PMID:10411892, PMID:9405410)
Member: 2-oxopropyl-CoM reductase, carboxylating, gene xecC (Xaut_4867), UniProt Q56839, EC 1.8.1.5
  2-oxopropyl-coenzyme M + CO2 + NADPH => coenzyme M + acetoacetate + NADP(+) [RHEA:16977] PMID:10411892
  Cofactors: FAD
  Regulation: Inhibited (at 40%) by the coenzyme M analog 2-bromoethanesulfonate (BES). BES is a time-dependent inactivator of dithiothreitol-reduced 2-KPCC, where the redox active cysteines are in the free thiol forms. BES does not inactivate air-oxidized 2-KPCC, where the redox active cysteine pair is in the disulfide form. BES specifically alkylates the interchange thiol that facilitates thioether bond cleavage and enolacetone formation during catalysis.
  Function: Involved in aliphatic epoxide carboxylation (PubMed:10411892, PubMed:9150202). Catalyzes the reductive cleavage of the thioether bond of 2-oxopropyl-coenzyme M (2-KPC), and the subsequent carboxylation of the ketopropyl cleavage product, yielding the products acetoacetate and free coenzyme M (PubMed:10411892).
  Evidence for the pathway: experimental (PMID:10411892, PMID:9150202)
Member: 2-(R)-hydroxypropyl-CoM dehydrogenase, gene xecD1 (Xaut_4868), UniProt Q56840, EC 1.1.1.268
  (R)-2-hydroxypropyl-coenzyme M + NAD(+) => 2-oxopropyl-coenzyme M + NADH + H(+) [RHEA:13249] PMID:10411892, PMID:11851420, PMID:15157110, PMID:20302306
  Regulation: Inhibited by the arginine-specific modifiers 2,3-butanedione and phenylglyoxal (PubMed:11851420). 2-(2-methyl-2-hydroxypropylthio)ethanesulfonate (M-HPC), an achiral analog of both R-HPC and S-HPC, and (2S)-2-hydroxypropyl-coenzyme M (S-HPC) are competitive inhibitors (PubMed:11851420, PubMed:20302306). Inhibited (at 70%) by the coenzyme M analog 2-bromoethanesulfonate (BES) (PubMed:20551308).
  Evidence for the pathway: experimental (PMID:10411892, PMID:9405410)
Member: 2-(S)-hydroxypropyl-CoM dehydrogenase 1, gene xecE1 (Xaut_4869), UniProt Q56841, EC 1.1.1.269
  (S)-2-hydroxypropyl-coenzyme M + NAD(+) => 2-oxopropyl-coenzyme M + NADH + H(+) [RHEA:21052] PMID:10411892, PMID:20302306
  Regulation: Not inhibited by 2-(2-methyl-2-hydroxypropylthio)ethanesulfonate (M-HPC), an achiral analog of both R-HPC and S-HPC.
  Evidence for the pathway: experimental (PMID:10411892, PMID:9405410)
